Compound: D1927
KEGG compound C11717

[Properties]
Formula: C21H36N4O5S
Exact mass: 456.2406
Mol weight: 456.5993

[Cross-references]
PubChem: 13882
ChEBI: 4284
NIKKAJI: J2.775.801K
